EC 2.6.1.38: histidine transaminase

Other names: histidine aminotransferase
Class: Transferases (EC 2.-.-.-) > Transferring nitrogenous groups (EC 2.6.-.-) > Transaminases (EC 2.6.1.-)
Reaction catalysed:
- L-histidine + 2-oxoglutarate = 3-(imidazol-5-yl)pyruvate + L-glutamate
Rhea reactions: L-histidine + 2-oxoglutarate = 3-(imidazol-5-yl)pyruvate + L-glutamate (RHEA:16565)
Cofactors recorded on its proteins: pyridoxal 5'-phosphate (1)
Pathways recorded on its proteins:
- Amino-acid biosynthesis; L-histidine biosynthesis; L-histidine from 5-phospho-alpha-D-ribose 1-diphosphate (1)

Swiss-Prot proteins (1 in 1 organisms):
- Caldanaerobacter subterraneus subsp. tengcongensis (strain DSM 15242 / JCM 11007 / NBRC 100824 / MB4) (Thermoanaerobacter tengcongensis): hisC (Q8R5Q4)
